Class: G protein-coupled receptor

Ligands:
- Endogenous: lysophosphatidylserine (agonist; pEC50 7.3; mouse; PMID 16460680)
- Endogenous: lysophosphatidylserine (agonist, full agonist, selective; pEC50 6.6-6.9; human; PMID 16460680, 22343749)
- YL-365 (antagonist; pIC50 7.8; human; PMID 37733739)

Target: GPR34
Family: Class A Orphans with emerging pharmacology
Genes: human GPR34; mouse Gpr34; rat Gpr34